Curated chemical-gene interactions, Comparative Toxicogenomics Database
Organism: Homo sapiens

The compound binds to protein:
- THRB (PMID 31566444)

Interactions in context:
- the compound promotes the reaction [THRA protein binds to NCOA2 protein] (PMID 31566444)
- the compound promotes the reaction [THRB protein binds to NCOA2 protein] (PMID 31566444)

Compound: N-benzoylalanine (MeSH C047207)
